Target: DSG2
Organism: Homo sapiens
Identifier: Q14126
Protein name: Desmoglein-2

Regulation collected from pathway and interaction resources:
1. DSC2 (Desmocollin-2) acts on DSG2 [CellChatDB, CellPhoneDB, CellTalkDB, HINT, HPRD, ICELLNET, KEGG, LRdb, connectomeDB2020; PMID 27298358, 11853539, 21220045, 33067392]
2. DSC1 (Desmocollin-1) acts on DSG2 [CellChatDB, CellPhoneDB, CellTalkDB, HPRD, ICELLNET, LRdb, connectomeDB2020; PMID 27298358, 9214392]
3. DSC3 (Desmocollin-3) acts on DSG2 [CellChatDB, CellPhoneDB, CellTalkDB, ICELLNET, KEGG, LRdb, connectomeDB2020; PMID 27298358]
4. MYC (Myc proto-oncogene protein) activates DSG2 [SPIKE; PMID 17093053]
5. hsa-miR-146a-3p targets the mRNA of DSG2 [miRTarBase; PMID 32944178]
6. Binding partners, no direction known: JUP [BioGRID, HINT, HPRD; PMID 10769205, 11710948, 8749329, 17559062]; PKP3 [HPRD, Lit-BM-17; PMID 12707304]

Intercellular roles and location: adhesion, cell adhesion, cell surface, cell surface ligand, desmosome, extracellular, intracellular, matrix adhesion, plasma membrane, plasma membrane transmembrane, transmembrane, transmembrane predicted
NetPath pathways: Epidermal growth factor receptor (EGFR)